EPHB3
Organism: Homo sapiens
Modification: phosphorylation
Protein name: Ephrin type-B receptor 3

Substrates and sites (the sources may list a subunit or partner of the modifying enzyme):
CDKN1B: Thr187 [REACH, SIGNOR, Sparser; PMID 10389236]
EPHB3: Tyr614 [HPRD, KEA, PhosphoSite, RLIMS-P, SIGNOR, phosphoELM; PMID 9674711]